The phototransduction cascade

Organism: Homo sapiens
Source: Reactome R-HSA-2514856; GO: G protein-coupled opsin signaling pathway (GO:0016056)

The visual pigment (rhodopsin in rods) consists of an 11-cis-retinal (11cRAL) chromophore covalently attached to a GPCR opsin family member via a Schiff base linkage. Upon photon absorption, 11cRAL isomerizes to all trans retinal (atRAL), changing the conformation of opsin to a form that can activate the regulatory G protein transducin (Gt). The alpha subunit of Gt activates phosphodiesterase which hydrolyses cGMP to 5'-GMP. A high level of cGMP keeps cGMP-gated cation channels open, so lower cGMP levels close these channels and hyperpolarize the cell. The hyperpolarization spreads passively to the synapse located at the opposite end of the rod, where it subsequently closes voltage-gated calcium channels. Vesicular release of the neurotransmitter glutamate subsides as the intracellular calcium levels drop. This diminution of neurotransmitter release relays the light signal to postsynaptic neurons. The events below describe activation, inactivation, recovery and regulation of the phototransduction cascade in rods (Burns & Pugh 2010, Korenbrot 2012, Smith 2010).
PMID: 20192770, 22658984, 20430952

Parent pathway: Visual phototransduction
Sub-pathways:
- Inactivation, recovery and regulation of the phototransduction cascade
- Activation of the phototransduction cascade

Members (sub-pathways included) (34): CALM1, CAMKMT, CNGA1, CNGB1, FNTA, FNTB, GNAT1, GNB1, GNB5, GNGT1, GRK1, GRK4, GRK7, GUCA1A, GUCA1B, GUCA1C, GUCY2D, GUCY2F, METAP1, METAP2, NMT1, NMT2, PDE6A, PDE6B, PDE6G, PPEF1, PRKCA, PRKCQ, RCVRN, RGS9, RGS9BP, RHO, SAG, SLC24A1